malonate degradation II (biotin-dependent)

Source: MetaCyc pathway diagram

Processes:
1. ATP + acetate + [a holo malonate decarboxylase acyl-carrier-protein] => AMP + diphosphate + an acetyl-[holo malonate decarboxylase acyl-carrier protein]
   catalysed by: MadH
2. an acetyl-[holo malonate decarboxylase acyl-carrier protein] + malonate => a malonyl-[holo malonate decarboxylase acyl-carrier protein] + acetate
   catalysed by: MdcA; MadA
3. Na+ + H+ + [a carboxylated biotinylated MadF protein] => [a biotinylated MadF protein] + CO2 + Na+ [extracellular region]
   catalysed by: MadB
4. [a biotinylated MadF protein] + a malonyl-[holo malonate decarboxylase acyl-carrier protein] => [a carboxylated biotinylated MadF protein] + an acetyl-[holo malonate decarboxylase acyl-carrier protein]
   catalysed by: malonyl-[acyl-carrier protein]:biotin-protein carboxyltransferase (MadC, MadD)

Identifier: PWY-6060
